3'-N-Debenzoyltaxol (cpd16339) in ModelSEED biochemistry

formula C40H48NO13, charge 1, mass 750.0; SMILES CC(=O)O[C@H]1C(=O)[C@@]2(C)[C@H]([C@H](OC(=O)c3ccccc3)[C@]3(O)C[C@H](OC(=O)[C@H](O)[C@@H]([NH3+])c4ccccc4)C(C)=C1C3(C)C)[C@]1(OC(C)=O)CO[C@@H]1C[C@@H]2O; InChIKey DLACRDONFBNRSP-KWIOUIIFSA-O

Synonyms: 13-O-3-Phenylisoserinoyl baccatin III; 13-O-3-phenylisoserinoyl baccatin III; 3'-N-debenzoyl-taxol; N-debenzoyl-(3'-RS)-taxol

KEGG C16524; MetaCyc CPD-9203; ChEBI 63863

Formed in:
- Paclitaxel => 3'-N-Debenzoyltaxol (rxn11707, EC 2.3.1.-)
- 3'-N-Debenzoyl-2'-deoxytaxol => 3'-N-Debenzoyltaxol (rxn11709)
- O2 + AH2 + 3'-N-Debenzoyl-2'-deoxytaxol <=> H2O + A + 3'-N-Debenzoyltaxol (rxn12022, EC 1.14.-.-)
- H2O + N-debenzoyl-(3'-RS)-2'-deoxytaxol <=> 2 H+ + 3'-N-Debenzoyltaxol (rxn22191)
- O2 + Reduced flavin + N-debenzoyl-(3'-RS)-2'-deoxytaxol <=> H2O + H+ + Flavin + 3'-N-Debenzoyltaxol (rxn47456)
- O2 + 2 H+ + 3'-N-Debenzoyl-2'-deoxytaxol + Donor-H2 <=> H2O + 3'-N-Debenzoyltaxol + Sulfur-Acceptors (rxn51548)
Consumed in:
- Benzoyl-CoA + 3'-N-Debenzoyltaxol <=> CoA + H+ + Paclitaxel (rxn12020, EC 2.3.1.-)